Curated chemical-gene interactions, Comparative Toxicogenomics Database
Organism: Equus caballus

The compound results in decreased expression of mRNA:
- IL6 (PMID 19157767)

Interactions in context:
- [Estradiol co-treated with the compound] results in increased expression of IL1RN mRNA (PMID 19157767)
- VEGFA protein results in increased abundance of the compound (PMID 22492973)

Compound: Progesterone (MeSH D011374)
